Transport systems of one family in the Transporter Classification Database ().

Putative phage spainin of 126 aas with an N-terminal TMS.
  Example: PPS of Anaerococcus tetradius
  Protein: C2CHP5 - Phage spanin Rz - Anaerococcus tetradius ATCC 35098 - 1 TMS

Uncharacterized protein of 142 aas and 1 N-terminal TMS.
  Example: UP of Siphoviridae sp.
  Substrates: ion, protein
  Protein: DAF29960.1 - MAG TPA: hypothetical protein - Siphoviridae sp. - 1 TMS

Uncharacterized protein of 133 aas and 1 or 2 N-terminal TMSs.
  Example: UP of Lachnospiraceae bacterium (gut metagenome)
  Substrates: ion, protein
  Protein: MBD5501793.1 - MAG: hypothetical protein HDR10_11425 - Lachnospiraceae bacterium - 2 TMS

Probable spanin of 134 aas and 2 TMSs.
  Example: Spanin of Paenibacillus macerans
  Protein: WP_251594415.1 - hypothetical protein - Paenibacillus macerans - 1 TMS

Putative spanin of 122 aas with one N-terminal TMS.
  Example: Spannin of Helcococcus ovis
  Protein: WP_408173166.1 - hypothetical protein - Helcococcus ovis - 1 TMS

Putative phage spanin of 151 aas and 1 N-terminal TMS.
  Example: PPS of Leptospirillum sp. Group II 'C75'
  Protein: U4QR54 - Phage spanin Rz - Leptospirillum sp. Group II 'C75' - 1 TMS

Putative phage spanin of 153 aas and 1 N-termnal TMS.
  Example: PPS of Leptospirillum ferrooxidans
  Protein: WP_014449058.1 - Length: - Leptospirillum ferrooxidans

Uncharacterized protein of 151 aas and 1 TMS.
  Example: UP of Leptospirillum ferrodiazotrophum (mine drainage metagenome)
  Protein: EES52807.1 - MAG: protein of unknown function - Leptospirillum ferrodiazotrophum - 1 TMS

Putative spanin of 145 aas with 1 N-terminal TMS.
  Example: Spanin of Candidatus Manganitrophace
  Protein: MFY9268639.1 - MAG: hypothetical protein WAO55_02695 - Candidatus Manganitrophaceae bacterium - 1 TMS

Putative phage spanin of 156 aas and 2 N-terminal TMSs.
  Example: PPS of Calothrix sp. PCC7507
  Protein: K9PQR3 - Phage spanin Rz - Calothrix sp. PCC 7507 - 1 TMS

Uncharacterized protein of 110 aas and 1 N-terminal TMS
  Example: UP of Anabaena minutissima
  Protein: WP_190710058.1 - hypothetical protein - Anabaena minutissima - 1 TMS

Putative spanin of 130 aas and 1 N-terminal TMS
  Example: Spanin of Nostoc linckia
  Protein: WP_099084293.1 - hypothetical protein, partial - Nostoc linckia - 1 TMS

Putative spanin of 140 aas and 1 N-terminal TMS.
  Example: Spanin of Tolypothrix brevis
  Protein: MBW4480840.1 - MAG: hypothetical protein KME54_29405 - Tolypothrix brevis GSE-NOS-MK-07-07A - 1 TMS

Putative spanin of 165 aas with 1 N-terminal TMS.
  Example: Spanin of Amazonocrinis nigriterrae
  Protein: WP_198123644.1 - hypothetical protein - Amazonocrinis nigriterrae - 1 TMS

Name of this entry: The Spanin3 (Spanin3) Family (TC 1.M.3).